Desogestrel
Mus musculus, Comparative Toxicogenomics Database, MeSH D017135

Interactions in context:
- [Ethinyl Estradiol co-treated with Desogestrel] results in decreased activity of CAT protein (PMID 17541152)
- [Ethinyl Estradiol co-treated with Desogestrel] affects the activity of PON1 protein (PMID 17541152)
